A biosynthetic gene cluster
Organism: Aspergillus terreus NIH2624 (NCBI taxon 341663)
Biosynthetic class: PKS
Locus: CH476608.1, positions 371404-386869
Annotation: completeness unknown, quality questionable.

Genes, in cluster order
- ATEG_09616 (EAU29807.1; 413 aa, + strand): ATP synthase beta chain, mitochondrial precursor
- ATEG_09617 (EAU29808.1; 2438 aa, - strand): hypothetical protein. predicted role: biosynthetic; domain order PKS_KS(Iterative-KS) - PKS_AT - PKS_DH - cMT - PKS_KR - PKS_PP
- ATEG_09618 (EAU29809.1; 229 aa, + strand): predicted protein
- ATEG_09619 (EAU29810.1; 348 aa, + strand): predicted protein
- ATEG_09620 (EAU29811.1; 473 aa, + strand): predicted protein. predicted role: other

References: PMID 26954888, doi:10.1042/bj1700503, doi:10.1007/bf00436626, doi:10.1179/joc.1996.8.5.351

This cluster makes citreoviridin (MIBiG BGC0001400).

Compounds
- citreoviridin: C23H30O6, 402.2042 Da; SMILES C[C@@H]1[C@]([C@H]([C@](O1)(C)/C=C(\C)/C=C/C=C/C=C/C2=C(C(=CC(=O)O2)OC)C)O)(C)O; bioactivity: cytotoxic, antibacterial at 1.0 mg/mL, antifungal at 12.5 micromolar, antiviral at 12.5 micromolar; database ids pubchem:6436023